# NFIB (nuclear factor I B)

Organism: Homo sapiens
Source: CollecTRI2
Regulator class: DNA-binding transcription factor
Content: signed links from curated resources and from text mining of abstracts (ExTRI2); counts in brackets are statements of an increase or a decrease

Activated targets (45):
- ABCG2 (ATP binding cassette subfamily G member 2 (JR blood group)): ExTRI2; PMID 7715341
- APP (amyloid beta precursor protein): ExTRI2; PMID 15341524
- AQP5 (aquaporin 5): ExTRI2 (2 up, 0 down); PMID 21513708
- CCL2 (C-C motif chemokine ligand 2): ExTRI2, CytReg; PMID 16206198, 36569748
- CDH2 (cadherin 2): ExTRI2; PMID 33363618
- CEBPA (CCAAT enhancer binding protein alpha): ExTRI2; PMID 32080306, 37633334
- CNTN2 (contactin 2): ExTRI2; PMID 19658195
- COL1A1 (collagen type I alpha 1 chain): ExTRI2; PMID 9666093
- COL2A1 (collagen type II alpha 1 chain): ExTRI2 (2 up, 0 down); PMID 17904922
- COXFA4L2 (cytochrome c oxidase hypoxia associated subunit FA4L2): ExTRI2 (3 up, 0 down); PMID 36369883
- CTF1 (cardiotrophin 1): ExTRI2; PMID 8939900
- CYP3A4 (cytochrome P450 family 3 subfamily A member 4): ExTRI2; PMID 19706729
- DLX5 (distal-less homeobox 5): ExTRI2 (2 up, 0 down); PMID 37633334
- EPHA4 (EPH receptor A4): SIGNOR (2 up, 0 down); PMID 31838646
- EPHA5 (EPH receptor A5): SIGNOR (2 up, 0 down); PMID 31838646
- EPHA8 (EPH receptor A8): SIGNOR (2 up, 0 down); PMID 31838646
- ERO1A (endoplasmic reticulum oxidoreductase 1 alpha): ExTRI2; PMID 33751828
- FOXJ1 (forkhead box J1): ExTRI2 (2 up, 0 down); PMID 21513708
- HMGA2 (high mobility group AT-hook 2): ExTRI2 (3 up, 0 down); PMID 32654217
- ITGA6 (integrin subunit alpha 6): ExTRI2; PMID 31754405
- MBP (myelin basic protein): ExTRI2, TRRUST, GEREDB (3 up, 0 down); PMID 1699939
- MYB (MYB proto-oncogene, transcription factor): ExTRI2 (5 up, 1 down); PMID 34413003, 21976542, 20702610, 32650834, 32661670, 29410490, 37423587
- MYBL1 (MYB proto-oncogene like 1): ExTRI2; PMID 34413003, 37423587, 29410490
- NANOG (Nanog homeobox): ExTRI2 (2 up, 0 down); PMID 7715341, 8168136
- NEUROD1 (neuronal differentiation 1): SIGNOR (2 up, 0 down); PMID 31838646
- NEUROD4 (neuronal differentiation 4): SIGNOR (2 up, 0 down); PMID 31838646
- NFIX (nuclear factor I X): ExTRI2, SIGNOR (5 up, 0 down); PMID 29106906
- NRP1 (neuropilin 1): ExTRI2; PMID 19961580
- PLAG1 (PLAG1 zinc finger): ExTRI2 (3 up, 0 down); PMID 32654217
- POU5F1 (POU class 5 homeobox 1): ExTRI2 (2 up, 0 down); PMID 7715341, 8168136
- PPARG (peroxisome proliferator activated receptor gamma): ExTRI2; PMID 32080306
- PROM1 (prominin 1): ExTRI2 (2 up, 0 down); PMID 7715341, 8168136
- RBFOX3 (RNA binding fox-1 homolog 3): SIGNOR (2 up, 0 down); PMID 31838646
- ROBO1 (roundabout guidance receptor 1): SIGNOR (2 up, 0 down); PMID 31838646
- RUNX2 (RUNX family transcription factor 2): ExTRI2; PMID 37633334
- SCGB1A1 (secretoglobin family 1A member 1): ExTRI2; PMID 21513708
- SFTPC (surfactant protein C): ExTRI2 (2 up, 0 down); PMID 21513708
- SLIT1 (slit guidance ligand 1): SIGNOR (2 up, 0 down); PMID 31838646
- SNAI1 (snail family transcriptional repressor 1): ExTRI2 (2 up, 0 down); PMID 30320939, 33013202
- SOX2 (SRY-box transcription factor 2): ExTRI2 (2 up, 1 down); PMID 37738673, 7715341, 8168136
- SOX9 (SRY-box transcription factor 9): ExTRI2 (2 up, 0 down); PMID 34651294, 21173167
- SP7 (Sp7 transcription factor): ExTRI2; PMID 37633334
- STAT5A (signal transducer and activator of transcription 5A): GEREDB; PMID 17511965
- VIM (vimentin): ExTRI2 (3 up, 0 down); PMID 33363618, 30015981, 30320939
- ZEB1 (zinc finger E-box binding homeobox 1): ExTRI2; PMID 33363618

Repressed targets (27):
- WNT5A (Wnt family member 5A): SIGNOR (0 up, 2 down); PMID 31838646
- IGFBP5 (insulin like growth factor binding protein 5): ExTRI2 (1 up, 1 down); PMID 18809517
- TSHB (thyroid stimulating hormone subunit beta): NTNU Curated; PMID 20685655
- GAS6 (growth arrest specific 6): SIGNOR (0 up, 2 down); PMID 31838646
- CDON (cell adhesion associated, oncogene regulated): ExTRI2 (0 up, 2 down); PMID 35151899
- FABP7 (fatty acid binding protein 7): ExTRI2, GOA (1 up, 1 down); PMID 19540848, 31262726, 29141398
- CDKN1A (cyclin dependent kinase inhibitor 1A): ExTRI2, TRRUST (1 up, 4 down); PMID 17130157, 30350349, 35151899, 23496142
- CD4 (CD4 molecule): ExTRI2; PMID 12639247
- CYP2D6 (cytochrome P450 family 2 subfamily D member 6 (gene/pseudogene)): ExTRI2; PMID 35253216
- ASS1 (argininosuccinate synthase 1): ExTRI2 (0 up, 2 down); PMID 35655758
- FOXO6 (forkhead box O6): SIGNOR (0 up, 2 down); PMID 31838646
- AR (androgen receptor): ExTRI2; PMID 32692871, 26677878
- ANOS1 (anosmin 1): SIGNOR (0 up, 2 down); PMID 31838646
- CDH1 (cadherin 1): ExTRI2 (0 up, 3 down); PMID 33363618, 30015981, 30320939
- TGFB1 (transforming growth factor beta 1): ExTRI2; PMID 8939900
- TNF (tumor necrosis factor): ExTRI2; PMID 8939900
- RHOA (ras homolog family member A): ExTRI2; PMID 31262726
- ERBB2 (erb-b2 receptor tyrosine kinase 2): ExTRI2 (2 up, 1 down); PMID 33576439
- CPS1 (carbamoyl-phosphate synthase 1): ExTRI2 (0 up, 2 down); PMID 35655758
- TJP1 (tight junction protein 1): ExTRI2 (0 up, 2 down); PMID 33363618, 30320939
- NAMPT (nicotinamide phosphoribosyltransferase): ExTRI2; PMID 37491379
- MITF (melanocyte inducing transcription factor): ExTRI2; PMID 28119061
- CYP3A7 (cytochrome P450 family 3 subfamily A member 7): ExTRI2, GEREDB (0 up, 2 down); PMID 19706729
- VWF (von Willebrand factor): ExTRI2 (1 up, 2 down); PMID 23580145, 30665023
- ID3 (inhibitor of DNA binding 3): SIGNOR (0 up, 2 down); PMID 31838646
- ETV5 (ETS variant transcription factor 5): SIGNOR (0 up, 2 down); PMID 31838646
- EZH2 (enhancer of zeste 2 polycomb repressive complex 2 subunit): ExTRI2, SIGNOR (2 up, 7 down); PMID 24553933, 28119061

Targets with no sign in the literature, given a positive sign by the database's default rules (24):
- MYC (MYC proto-oncogene, bHLH transcription factor): ExTRI2; PMID 28594149
- RPL36A (ribosomal protein L36a): ExTRI2; PMID 36569748
- ZEB2 (zinc finger E-box binding homeobox 2): ExTRI2; PMID 33363618
- ZMIZ1 (zinc finger MIZ-type containing 1): ExTRI2; PMID 34084162
- RPS21 (ribosomal protein S21): ExTRI2; PMID 36569748
- VCAM1 (vascular cell adhesion molecule 1): ExTRI2; PMID 36569748
- AGER (advanced glycosylation end-product specific receptor): ExTRI2; PMID 34466790
- ELF4 (E74 like ETS transcription factor 4): ExTRI2; PMID 34084162
- WFDC2 (WAP four-disulfide core domain 2): TRRUST; PMID 17511965
- EDN2 (endothelin 2): ExTRI2; PMID 23389444
- HBG1 (hemoglobin subunit gamma 1): ExTRI2; PMID 7488055
- KLK3 (kallikrein related peptidase 3): ExTRI2; PMID 24801505
- HEY1 (hes related family bHLH transcription factor with YRPW motif 1): ExTRI2; PMID 30195713
- TRIM29 (tripartite motif containing 29): ExTRI2; PMID 36690626
- GSK3B (glycogen synthase kinase 3 beta): ExTRI2; PMID 15821343
- PINK1 (PTEN induced kinase 1): ExTRI2; PMID 33981484
- FUS (FUS DNA/RNA binding protein): ExTRI2; PMID 33714984
- NEDD8 (NEDD8 ubiquitin like modifier): ExTRI2; PMID 36569748
- SP1 (Sp1 transcription factor): ExTRI2; PMID 8174635
- RUNX3 (RUNX family transcription factor 3): ExTRI2; PMID 34084162
- SEC61B (SEC61 translocon subunit beta): ExTRI2; PMID 36569748
- KDM4C (lysine demethylase 4C): ExTRI2; PMID 11346465
- CHEK1 (checkpoint kinase 1): ExTRI2; PMID 33363618
- ATM (ATM serine/threonine kinase): ExTRI2; PMID 33363618
